Microbial metabolites and their role in cardiovascular pathophysiology
Microbiota in Gut‐Heart Axis: Metabolites and Mechanisms in Cardiovascular Disease. Narendra Kondapalli, et al. Compr Physiol. 2025 Jun 21;15(3). PMC12181760, F2

Microbial metabolites and their role in cardiovascular pathophysiology. High fat, low fiber foods and diet rich in phosphatidylcholine, choline, and L‐carnitine (such as red meat, cheese, seafood, egg yolk, etc.) is metabolized by specific gut microbiota to TMA which is further oxidized in the liver by FMOs to produce TMAO. TMAO contributes to CVD through several mechanisms such as inflammation, foam cell formation, arterial cholesterol deposition and platelet hyperreactivity and thrombosis. HFD induced gut dysbiosis can impair the gut barrier which leads to enhanced LPS or pathogens translocating into the circulation causing endotoxemia that stimulates the release of systemic pro‐inflammatory cytokines. These cytokines trigger damage of endothelial cells through interaction with TLR‐4 on cellular surface and enhance the generation of ROS to reduce endothelial NO bioavailability resulting in the formation of plaque and atherosclerosis lesion and thereby leads to CVD. A low‐fiber diet results in decreased production of SCFAs by gut bacteria. SCFAs help regulate blood pressure by activating receptors like Olf78 and GPR41. With fewer SCFAs, blood pressure rises, damaging the aortic endothelium and increasing the risk of CVD. Primary BAs are synthesized from dietary fats or cholesterol via enterohepatic circulation. BAs activate receptors like FXR and TGR5, which help regulate lipid metabolism, glucose levels, and inflammation. However, an imbalance in bile acids can disrupt these pathways, increasing the risk of CVD. Dietary proteins rich in aromatic amino acids such as Phe could be converted into phenylacetic acid via the gut microbiota and then transferred into PAG in the liver. PAG acts on G‐protein coupled receptors including α2A, α2B and β2‐ARs to facilitate platelet responsiveness, thrombosis potential to promote atherosclerotic leads to CVD. The other gut microbial derived metabolite: IS from Trp and pCS from Tyr could also predict CVD events in CKD patients which might be associated with uremic toxicity and endothelial dysfunction. Ars, adrenergic receptors; BAs, bile acids; CKD, chronic kidney disease; FMOs, flavin monooxygenases; FXR, Farnesoid X‐activated receptor; GPR41, G‐protein receptor 41; HFD, high fat diet; IS, indoxyl sulfate; NO, Nitric oxide; Olf78, olfactory receptor 78; PAG, phenylacetyl glutamine; pCS, p‐cresol sulfate; Phe, phenylalanine; PXR, Pregnane X receptor; ROS, reactive oxygen species; SCFAs, short‐chain fatty acids; TGR5, Takeda G protein‐coupled receptor 5; TLR‐4, Toll‐like receptor 4; TMA, trimethylamine; TMAO, trimethylamine‐N‐oxide; Trp, tryptophan; Tyr, tyrosine

Automatic matches of the figure's words to Homo sapiens gene names (unchecked): TLR4, IRF6, CD36, FAT1, DUSP4, FFAR3, GPBAR1, NR1H4, NR1I2, PRDX1, PAG1
